CLCN6 (Homo sapiens): relations recorded in Comparative Toxicogenomics Database

CLCN6 is affected by 2-methylcholine [PMID 21179406]; 4,4'-sulfonyldiphenol [PMID 31601247]; N(alpha)-methyl-L-tryptophan [PMID 31054353]; aflatoxin B1 [PMID 27153756]; all-trans-retinoic acid [PMID 23724009, 33167477]; amiodarone [PMID 19774075]; benzo[a]pyrene [PMID 26238291, 27901495]; bisphenol A [PMID 31601247]; butan-1-ol [PMID 29432896]; cadmium dichloride [PMID 26472689]; copper(II) chloride [PMID 17211630, 34921933]; copper(II) oxide [PMID 22077320]; curcumin [PMID 17198877]; cyclosporin A [PMID 25562108]; diazinon [PMID 22964155]; dicrotophos [PMID 28302478]; disodium selenite [PMID 18175754]; doxorubicin [PMID 29803840]; fulvestrant [PMID 31601247]; isobutanol [PMID 29432896]; pesticide [PMID 30248838]; raloxifene hydrochloride [PMID 16497877]; sodium arsenite [PMID 29319823]; sunitinib [PMID 31533062].